# ADP-glucose:D-fructose 2-alpha-D-glucosyltransferase
KEGG reaction R08676

[Equation]
ADP + Sucrose <=> ADP-glucose + D-Fructose

[Compounds]
ADP (C00008, C10H15N5O10P2)
Sucrose (C00089, C12H22O11)
D-Fructose (C00095, C6H12O6)
ADP-glucose (C00498, C16H25N5O15P2)

[Substrate-product pairs]
ADP / ADP-glucose (RC00005)
Sucrose / D-Fructose (RC00028)

[Enzymes]
sucrose synthase (EC 2.4.1.13)

[Cross-references]
RHEA: 55083
